IL-2 signaling pathway(JAK1 JAK3 STAT5) ( IL-2 signaling(JAK1 JAK3 STAT5) )

Organism: Homo sapiens
Source: INOH (Pathway Commons 12) IEV_0000136

References, PMID: 11750878, 10808165, 16868550

Steps in order:

Step 1: Binding
Equation: IL-2R beta [plasma membrane (integral to plasma membrane)] + common gamma [plasma membrane (integral to plasma membrane)] + IL-2 (IMR_0000008) [extracellular] + IL-2R alpha [plasma membrane (integral to plasma membrane)] -> IL-2:JAK1:IL-2R:JAK3 [plasma membrane]
Where:
  IL-2R beta: any of IL2RB
  common gamma: any of IL2RG
  IL-2R alpha: any of IL2RA
  IL-2:JAK1:IL-2R:JAK3 = complex of IL-2 (IMR_0000008), JAK1:IL-2R:JAK3 {form 1}
  JAK1:IL-2R:JAK3 {form 1} = complex of JAK1, JAK3, IL-2R {form 4}
  JAK1: any of JAK1
  JAK3: any of JAK3
  IL-2R {form 4} = complex of common gamma, IL-2R alpha, IL-2R beta
References, PMID: 16868550, 11750878, 10808165
Followed by: step 2

Step 2: Autophosphorylation
Equation: JAK3 + JAK1 -> JAK3_p {phosphorylated} + JAK1_p {phosphorylated}
Location: plasma membrane (extrinsic to internal side of plasma membrane)
Where:
  JAK3_p: any of JAK3
  JAK1_p: any of JAK1
References, PMID: 11750878, 9287210, 15541651, 15561601
Followed by: step 3

Step 3: Phosphorylation reaction
Equation: IL-2R beta -> IL-2R beta_p {phosphorylated at 338, phosphorylated at 510, phosphorylated at 392}
Location: plasma membrane (integral to plasma membrane)
Catalysed by: JAK3_p {phosphorylated} [plasma membrane (extrinsic to internal side of plasma membrane)] | JAK1_p {phosphorylated} [plasma membrane (extrinsic to internal side of plasma membrane)]
Where:
  IL-2R beta_p: any of IL2RB
References, PMID: 16868550, 8700888, 11750878
Followed by: step 4

Step 4: Binding
Equation: IL-2R beta_p {phosphorylated at 510, phosphorylated at 392, phosphorylated at 338} [plasma membrane (integral to plasma membrane)] + STAT5 [cytosol] -> JAK1:IL-2R:JAK3:STAT5 {form 1} [plasma membrane]
Where:
  STAT5: any of STAT5B, STAT5A
  JAK1:IL-2R:JAK3:STAT5 {form 1} = complex of JAK3_p {phosphorylated}, STAT5, IL-2R {form 1}, JAK1_p {phosphorylated}
  IL-2R {form 1} = complex of common gamma, IL-2R beta_p {phosphorylated at 510, phosphorylated at 392, phosphorylated at 338}, IL-2R alpha
References, PMID: 16868550, 10808165, 8700888
Followed by: step 5

Step 5: Phosphorylation reaction
Equation: STAT5 -> STAT5_p {phosphorylated}
Location: plasma membrane (extrinsic to internal side of plasma membrane)
Catalysed by: JAK1_p {phosphorylated} | JAK3_p {phosphorylated}
Where:
  STAT5_p: any of STAT5B, STAT5A
References, PMID: 16868550, 16750817
Followed by: step 6

Step 6: Dissociation
Equation: JAK1:IL-2R:JAK3:STAT5 {form 2} [plasma membrane] -> STAT5_p {phosphorylated} [cytosol] + JAK1:IL-2R:JAK3 {form 2} [plasma membrane]
Where:
  JAK1:IL-2R:JAK3:STAT5 {form 2} = complex of IL-2R {form 1}, JAK1_p {phosphorylated}, STAT5_p {phosphorylated}, JAK3_p {phosphorylated}
  JAK1:IL-2R:JAK3 {form 2} = complex of JAK1_p {phosphorylated}, IL-2R {form 1}, JAK3_p {phosphorylated}
References, PMID: 16868550, 12039028
Followed by: step 7

Step 7: Binding
Equation: STAT5_p {phosphorylated} + STAT5_p {phosphorylated} -> STAT5 homodimer
Location: cytosol
Where:
  STAT5 homodimer = complex of STAT5_p {phosphorylated}, STAT5_p {phosphorylated}
References, PMID: 16868550, 14564341, 15125881, 10379911, 15996891
Followed by: step 8

Step 8: Translocation
Equation: STAT5 homodimer [cytosol] -> STAT5 homodimer [nucleus]
References, PMID: 14564341, 15996891, 10379911, 16868550, 15125881, 15561601
Followed by: step 9

Step 9: Binding
Equation: STAT5 homodimer [nucleus] + GAS (IGS_0000018) (DNA) [chromatin] -> STAT5 homodimer:GAS [nucleus]
Where:
  STAT5 homodimer:GAS = complex of STAT5 homodimer, GAS (IGS_0000018) (DNA)
References, PMID: 15561601, 10379911

Members (9): IGS_0000018, IL2RA, IL2RB, IL2RG, IMR_0000008, JAK1, JAK3, STAT5A, STAT5B